Beta-D-glucan degradation in Thermotoga neapolitana (strain ATCC 49049 / DSM 4359 / NBRC 107923 / NS-E)

Class: Glycan metabolism

Member: Cellobiose phosphorylase, gene cbpA (CTN_0783), UniProt B9K7M6, EC 2.4.1.20
  D-cellobiose + phosphate = alpha-D-glucose 1-phosphate + D-glucose [RHEA:19493] PMID:10960102
  Function: Catalyzes the phosphorolysis of cellobiose into glucose 1-phosphate and glucose (PubMed:10960102). Is inactive against cellotriose and the disaccharides lactose, chitobiose and xylobiose (PubMed:10960102). May be the primary enzyme for processing cellobiose in T.neapolitana (PubMed:10960102).
  Evidence for the pathway: curator inference (PMID:10960102)
Member: 1,4-beta-D-glucan glucohydrolase, gene gghA (CTN_0782), UniProt B9K7M5, EC 3.2.1.74, 3.2.1.21
  Hydrolysis of (1->4)-linkages in (1->4)-beta-D-glucans, to remove successive glucose units. PMID:10960102
  Hydrolysis of terminal, non-reducing beta-D-glucosyl residues with release of beta-D-glucose. PMID:10960102
  Regulation: Activated by glucose up to 200 mM when p-nitrophenyl-beta-glucoside is used as the substrate. This activation by end product concentrations may be due to a transglycosylation activity of the enzyme.
  Evidence for the pathway: curator inference (PMID:10960102)
